EC 1.3.99.40: carotenoid chi-ring synthase

Reaction catalysed:
- a carotenoid beta-end derivative + 2 A = a carotenoid chi-end derivative + 2 AH2
Comments:
- The enzyme, found in purple sulfur bacteria (Chromatiaceae) and some cyanobacteria, is involved in the biosynthesis of carotenoids that contain chi-type end groups, such as okenone, renierapurpurin, and synechoxanthin.
Class: Oxidoreductases (EC 1.-.-.-) > Acting on the CH-CH group of donors (EC 1.3.-.-) > With other acceptors (EC 1.3.99.-)
Rhea reactions: a carotenoid beta-end derivative + 2 A = a carotenoid chi-end derivative + 2 AH2 (RHEA:55656)
